Cypermethrin
KEGG compound C10984

[Properties]
* Formula: C22H19Cl2NO3
* Exact mass: 415.0742
* Mol weight: 416.29

[Classification]
* Endocrine disrupting compounds > Pesticides and herbicides > Pyrethroid pesticides
* Pesticides > Pesticides > Insecticides > Pyrethroid insecticides

[Comment]
* Same as: D07763

[Cross-references]
* CAS: 52315-07-8
* PubChem: 13167
* ChEBI: 4042
* J-GLOBAL: J9.674A
